A KEGG ortholog group

Functional classification:
  KEGG Orthology (KO) > Brite Hierarchies > Protein families: signaling and cellular processes > G protein-coupled receptors
  G protein-coupled receptors > Others > Chemoreception > Nematode chemoreception

The ortholog described above: nematode chemoreceptor
KEGG ortholog K08473

Genes in model organisms:
  Caenorhabditis elegans (nematode): sri-20, str-83, str-82, str-247, srt-68, srt-67, srt-70, srt-69, srh-44, str-263, str-12, sri-30, sri-31, sri-28, sri-29, srd-8, str-257, str-76, str-258, srd-61, str-211, srh-21, srh-20, srh-22, srh-23, str-205, srt-65, srt-64, srh-231, srsx-24, srj-14, srh-275, srh-244, C03H5.7, C03H5.9, C04C3.7, srd-15, srd-16, srh-79, srh-229, srj-25, srj-24, str-262, srh-2, str-20, sri-4, str-134, srh-39, C06B3.1, str-250, str-252, srh-218, str-264, srh-219, srh-48, str-233, str-231, srv-17, srd-7, str-227, str-226, str-228, str-225, str-140, str-143, str-144, str-131, str-130, srh-50, srh-51, srh-49, str-182, srt-1, str-120, srd-60, srd-71, str-119, sri-73, sri-72, str-74, str-63, str-229, srh-190, srh-297, str-190, srh-125, srt-59, str-33, srt-28, srt-29, srt-27, str-13, srd-74, srj-4, srt-4, str-214, srh-38, srh-247, srh-146, str-46, C31E10.1, srh-274, str-48, srh-228, srh-227, srd-67, srd-65, srd-12, srd-13, sri-25, sri-24, C41G6.12, sri-26, str-249, str-44, str-1, str-220, srh-208, srh-85, srh-88, srh-74, str-52, str-255, srh-100, srh-99, srh-289, srh-290, srh-283, srh-284, srh-288, srh-287, srh-17, srh-250, srh-169, str-4, str-37, srh-18, srh-15, str-193, str-2, srt-15, srt-16, str-40, srt-5, srt-8, srt-7, srh-185, str-244, srsx-26, srsx-27, srsx-28, srsx-29, srsx-30, srt-32, odr-10, srh-25, sri-10, srh-268, str-31, C55A1.1, str-248, str-23, srh-184, srh-211, sri-37, sri-71, sri-38, sri-77, srh-80, srh-78, srh-204, srt-12, str-162, srd-59, srd-58, srd-56, str-116, str-115, F07B10.4, srsx-31, F07B10.7, F07C3.16, str-94, str-47, srh-200, srh-234, srd-29, srd-25, srd-30, srd-31, srj-32, srh-235, srh-123, srh-111, srd-68, srh-83, F10A3.12, str-108, str-111, str-109, str-99, str-97, str-254, str-204, str-112, srh-187, srh-281, srh-279, srd-63, srv-34, sri-65, srd-53, str-61, srh-130, srh-129, srj-10, srd-51, srd-50, sri-15, sri-17, sri-16, srd-46, srd-47, srd-40, srd-41, srd-45, srd-44, srd-48, srt-43, srh-19, srsx-32, srh-203, srh-154, str-200, srh-276, str-135, str-136, srh-95, srh-104, srj-29, F22B8.3, str-7, sri-57, sri-47, F22F7.12, str-28, srh-92, srh-89, str-187, str-73, srh-145, str-55, srh-76, str-208, str-207, str-209, sri-66, srh-255, sri-5, srj-22, srj-21, srj-5, srh-246, srh-266, srj-6, srh-245, str-245, srd-34, srd-1, sri-39, sri-74, sri-36, sri-62, sri-61, srh-136, srh-186, sri-1, sri-2, srt-41, srh-127, srj-54, str-39, srh-240, srh-243, srh-272, srh-270, srh-241, srsx-22, srj-39, srj-40, sri-63, srh-174, srh-102, srh-159, str-188, srt-74, srt-33, str-253, str-103, str-25, srm-5, srm-4, srh-222, srh-223, srh-220, srt-19, srh-194, srt-3, srt-35, srt-36, srt-38, srt-20, srt-37, srh-193, str-141, srd-70, srj-37, srt-17, F49C5.9, F49D11.11, srh-97, str-79, srd-18, srd-19, srd-11, srsx-35, srt-34, str-165, srh-16, str-267, str-9, str-118, srh-139, srh-180, srh-167, srh-308, str-90, str-129, str-146, str-145, str-93, str-92, str-89, str-114, str-84, str-86, str-85, str-87, srd-69, srv-19, srv-21, srv-22, srh-248, srh-87, srd-55, srd-54, srh-177, str-240, str-236, str-243, srh-118, srh-5, srh-3, str-106, srh-277, K05D4.9, sri-46, sri-45, srh-147, srh-149, srh-148, srh-293, srh-299, srh-4, srh-7, srh-8, srt-54, srd-3, str-67, srn-1, srd-28, srsx-37, srsx-39, str-148, sri-14, sri-13, srh-34, srh-35, srt-31, srh-33, srt-45, srt-44, str-3, str-121, str-10, srt-18, srh-201, srd-49, srd-38, srd-36, srd-42, srd-39, srd-43, srj-18, srh-56, srd-2, str-185, srt-30, str-102, str-88, srh-170, srh-251, srh-122, srh-52, srj-23, str-238, srh-11, srh-24, R10E8.5, str-178, str-181, srh-37, str-41, srt-6, srj-13, srd-35, srh-195, srh-135, srj-27, str-171, str-196, str-256, srj-38, srd-26, srj-44, srj-49, srj-57, srj-50, srh-36, srj-45, str-151, str-150, srh-269, T03E6.8, T03E6.9, srh-45, srh-46, srh-47, srh-75, str-125, srh-237, str-60, T06C12.11, str-57, str-56, T06E4.7, sri-7, srh-257, srh-258, srh-264, srh-265, srj-33, str-161, str-166, str-170, str-15, srh-138, str-14, srh-142, srh-141, str-35, srd-9, sri-6, str-45, srh-55, str-232, sri-43, sri-32, T10D4.14, srh-71, sri-54, sri-42, str-96, str-180, srh-1, srv-32, ops-1, srv-28, srv-29, srv-30, srv-31, str-230, srt-55, str-177, srsx-33, srh-112, srh-252, srh-109, srd-5, srd-33, srd-32, str-32, srh-215, srh-214, srh-216, srj-9, srh-73, srh-68, srh-67, srh-69, srh-61, srh-70, srh-282, srh-213, srh-212, sri-12, sri-11, str-124, str-123, str-27, str-6, str-8, str-5, str-38, str-18, str-19, T23D5.8, str-43, str-71, sri-21, str-260, srd-27, srsx-38, srsx-36, str-81, srh-239, srh-105, srt-61, srt-62, str-30, srh-120, srh-132, srh-63, str-64, srj-7, srj-11, srt-63, srj-8, srm-1, srm-2, srt-11, srh-271, str-122, srh-82, srt-39, srh-27, str-77, srh-31, W06G6.15, srd-21, str-206, W08G11.5, str-261, str-246, srh-59, srh-60, srh-206, srh-119, str-217, sri-9, srh-131, sri-69, srh-233, srh-217, Y116A8C.40, str-173, str-172, str-175, str-174, Y19D10A.1, str-265, srd-75, Y19D10A.2, srd-64, sri-18, srh-32, Y27F2A.10, Y27F2A.11, sri-78, sri-40, sri-33, sri-34, srd-17, str-149, Y32H12A.1, Y37H2C.4, srd-20, srh-10, srt-52, srh-166, srd-66, str-113, srj-15, srh-40, str-78, srd-23, srt-47, srt-49, srt-48, srt-50, srd-10, srj-55, Y45G12C.10, str-154, srj-19, srj-20, srt-2, Y45G12C.6, srd-73, srd-72, srt-42, str-221, str-222, srh-128, sri-60, srj-53, srj-52, srh-57, srh-305, srh-41, srh-42, Y55F3C.10, srt-23, srt-24, Y57G11C.28, Y57G11C.30, srh-286, srh-133, srh-134, srt-40, sri-67, srh-183, srh-173, srh-171, srh-172, srh-116, srh-115, sri-70, srsx-25, str-199, srh-113, srh-236, sri-19, Y6E2A.1, str-101, srh-140, Y70C5A.2, Y70C5B.2, srh-137, srv-24, srv-25, srv-26, srv-27, str-16, str-69, str-66, str-68, srt-56, srj-42, Y77E11A.16, srh-292, srh-291, srh-296, srh-298, srh-300, srh-303, srh-301, srh-304, srt-53, str-155, str-156, str-159, str-164, str-163, str-169, Y9C9A.5, str-168, str-153, str-158, srh-192, srt-13, srt-14, srh-72, sri-53, sri-50, sri-51, sri-48, srh-30, srh-28, str-138, str-139, srt-22, srh-295, ZK105.8, srh-182, srh-181, srh-179, srh-178, srh-207, srj-26, srh-209, str-198, srh-62, str-160, srh-199, sri-27, srj-1, srd-4

Cross-references:
  GO: 0038022

References:
  Troemel ER et al. Divergent seven transmembrane receptors are candidate chemosensory receptors in C. elegans. Cell 83:207-18 (1995) PMID:7585938
